Umbilical cord
Organism: Homo sapiens
Source: UniProt tissue, tissue

Members (4):
1. COL19A1, COL8A1, COL8A2, EDA